Relations of Homo sapiens PAQR9 in Comparative Toxicogenomics Database, through Pathway Commons
This database curates links between chemicals and genes. Its gene-to-gene pairs are inferred by rule, often only because both genes are linked to the same chemical, so the cited papers may not show a direct effect.

PAQR9 has its expression controlled by NOG [PMID 27188386].
PAQR9 is affected by 2,3,7,8-tetrachlorodibenzodioxine [PMID 19770486, 20106945, 21632981, 26238291, 26290441]; BKM120 [PMID 36139627]; aflatoxin B1 [PMID 20106945, 22100608]; azathioprine [PMID 22623647]; benzo[a]pyrene [PMID 19770486, 22228805, 26238291, 27901495, 32234424, 32417428]; bis(2-ethylhexyl) phthalate [PMID 31163220]; cadmium atom [PMID 35301059]; carbamazepine [PMID 25979313]; cyclosporin A [PMID 20106945, 25562108]; dorsomorphin [PMID 27188386]; leflunomide [PMID 28988120]; methylmercury chloride [PMID 28001369]; paracetamol [PMID 21420995, 29246445]; perfluorononanoic acid [PMID 32588087]; phenylmercury acetate [PMID 26272509, 27188386]; polychlorobiphenyl [PMID 21334430]; quercetin [PMID 21632981]; sodium arsenite [PMID 29301061, 37682722]; sotorasib [PMID 36139627]; sunitinib [PMID 31533062]; torcetrapib [PMID 23228038]; trametinib [PMID 36139627]; trichostatin A [PMID 24935251, 26272509, 27188386]; urethane [PMID 28818685]; valproic acid [PMID 17292431, 24935251, 25979313, 27188386, 29154799].